Fatty amides

SwissLipids class SLM:000485372.
Parent class: Fatty acyls and derivatives
Formula: CHNOR2
ChEBI: CHEBI:29348
Subclasses: N-acylethanolamines
Lipid structures in the class: 3